Receptor: LHFPL4
Organism: Homo sapiens
Protein name: LHFPL tetraspan subfamily member 4 protein

Ligands in cell-cell communication lists:
- NLGN2 (Neuroligin-2): listed by ConnectomeDB2025; inferred from the human pair; PMID 29742426